Capsaicin (part 2 of 3)
Homo sapiens, Comparative Toxicogenomics Database, MeSH D002211

- Capsaicin inhibits the reaction [Dihydrotestosterone results in increased expression of KLK3 protein] (PMID 16540674)
- KNG1 protein promotes the reaction [Capsaicin results in increased activity of TRPV1 protein] (PMID 15363968)
- acadesine promotes the reaction [Capsaicin affects the localization of MAP1LC3A protein] (PMID 36044967)
- dorsomorphin inhibits the reaction [Capsaicin affects the localization of MAP1LC3A protein] (PMID 36044967)
- 7-oxozeanol inhibits the reaction [Capsaicin results in increased phosphorylation of and results in increased activity of MAP3K7 protein] (PMID 22171160)
- Capsaicin results in increased phosphorylation of and results in increased activity of MAP3K7 protein (PMID 22171160)
- capsazepine inhibits the reaction [Capsaicin results in increased phosphorylation of and results in increased activity of MAP3K7 protein] (PMID 22171160)
- 2-(2-amino-3-methoxyphenyl)-4H-1-benzopyran-4-one inhibits the reaction [Capsaicin results in increased phosphorylation of MAPK1 protein] (PMID 19059400, 21474332)
- 2-(4-morpholinyl)-8-phenyl-4H-1-benzopyran-4-one inhibits the reaction [Capsaicin results in increased phosphorylation of MAPK1 protein] (PMID 21474332)
- 7-oxozeanol inhibits the reaction [Capsaicin results in increased phosphorylation of MAPK1 protein] (PMID 22171160)
- Acetylcysteine inhibits the reaction [Capsaicin results in increased activity of MAPK1 protein] (PMID 17828457)
- bafilomycin A1 inhibits the reaction [Capsaicin results in increased activity of MAPK1 protein] (PMID 20371669)
- Capsaicin results in decreased phosphorylation of and results in decreased activity of MAPK1 protein (PMID 19855437)
- Capsaicin results in increased phosphorylation of and results in increased activity of MAPK1 protein (PMID 19139269)
- capsazepine inhibits the reaction [Capsaicin results in increased phosphorylation of MAPK1 protein] (PMID 19059400)
- NFKB1 mutant form inhibits the reaction [Capsaicin results in increased phosphorylation of MAPK1 protein] (PMID 22171160)
- tricyclodecane-9-yl-xanthogenate inhibits the reaction [Capsaicin results in increased activity of MAPK1 protein] (PMID 17828457)
- Capsaicin inhibits the reaction [Palmitic Acid results in increased phosphorylation of MAPK14 protein] (PMID 21745629)
- 2-(2-amino-3-methoxyphenyl)-4H-1-benzopyran-4-one inhibits the reaction [Capsaicin results in increased phosphorylation of MAPK3 protein] (PMID 19059400, 21474332)
- 2-(4-morpholinyl)-8-phenyl-4H-1-benzopyran-4-one inhibits the reaction [Capsaicin results in increased phosphorylation of MAPK3 protein] (PMID 21474332)
- 7-oxozeanol inhibits the reaction [Capsaicin results in increased phosphorylation of MAPK3 protein] (PMID 22171160)
- Acetylcysteine inhibits the reaction [Capsaicin results in increased activity of MAPK3 protein] (PMID 17828457)
- bafilomycin A1 inhibits the reaction [Capsaicin results in increased activity of MAPK3 protein] (PMID 20371669)
- Capsaicin results in decreased phosphorylation of and results in decreased activity of MAPK3 protein (PMID 19855437)
- Capsaicin results in increased phosphorylation of and results in increased activity of MAPK3 protein (PMID 19139269)
- capsazepine inhibits the reaction [Capsaicin results in increased phosphorylation of MAPK3 protein] (PMID 19059400)
- NFKB1 mutant form inhibits the reaction [Capsaicin results in increased phosphorylation of MAPK3 protein] (PMID 22171160)
- tricyclodecane-9-yl-xanthogenate inhibits the reaction [Capsaicin results in increased activity of MAPK3 protein] (PMID 17828457)
- 7-oxozeanol inhibits the reaction [Capsaicin results in increased phosphorylation of and results in increased activity of MAPK8 protein] (PMID 22171160)
- 7-oxozeanol promotes the reaction [MAPK8 mutant form inhibits the reaction [Capsaicin results in increased phosphorylation of NFKBIA protein]] (PMID 22171160)
- Capsaicin inhibits the reaction [Palmitic Acid results in increased phosphorylation of MAPK8 protein] (PMID 21745629)
- Capsaicin results in increased phosphorylation of and results in increased activity of MAPK8 protein (PMID 22171160)
- capsazepine inhibits the reaction [Capsaicin results in increased phosphorylation of and results in increased activity of MAPK8 protein] (PMID 22171160)
- MAPK8 mutant form inhibits the reaction [Capsaicin results in increased phosphorylation of NFKBIA protein] (PMID 22171160)
- MAPK8 protein promotes the reaction [Capsaicin results in decreased degradation of TP53 protein] (PMID 17292493)
- NFKB1 mutant form inhibits the reaction [Capsaicin results in increased phosphorylation of and results in increased activity of MAPK8 protein] (PMID 22171160)
- Capsaicin inhibits the reaction [Palmitic Acid results in increased phosphorylation of MAPK9 protein] (PMID 21745629)
- Capsaicin promotes the reaction [Resveratrol results in decreased expression of MDM2 protein] (PMID 19846903)
- Resveratrol promotes the reaction [Capsaicin results in decreased expression of MDM2 protein] (PMID 19846903)
- TP53 affects the reaction [Capsaicin results in decreased expression of MDM2 protein] (PMID 19846903)
- capsazepine inhibits the reaction [Capsaicin results in increased expression of MMP1 protein] (PMID 17508023)
- 4-aminobenzamide inhibits the reaction [Capsaicin results in increased activity of MMP9 protein] (PMID 21310942)
- Capsaicin results in increased expression of and results in increased activity of MMP9 protein (PMID 21310942)
- TRPV1 inhibits the reaction [Capsaicin results in increased expression of and results in increased activity of MMP9 protein] (PMID 21310942)
- 2-(4-morpholinyl)-8-phenyl-4H-1-benzopyran-4-one inhibits the reaction [Capsaicin results in increased phosphorylation of MTOR protein] (PMID 19139269)
- acadesine promotes the reaction [Capsaicin results in decreased phosphorylation of MTOR protein] (PMID 36044967)
- dorsomorphin inhibits the reaction [Capsaicin results in decreased phosphorylation of MTOR protein] (PMID 36044967)
- Wortmannin inhibits the reaction [Capsaicin results in increased phosphorylation of MTOR protein] (PMID 19139269)
- Capsaicin promotes the reaction [Citric Acid results in increased secretion of MUC5AC protein] (PMID 22566028)
- ND1 gene mutant form results in increased susceptibility to Capsaicin (PMID 29991444)
- Acetylcysteine inhibits the reaction [Capsaicin results in increased localization of NFE2L2 protein] (PMID 17979524)
- NFKB1 mutant form inhibits the reaction [Capsaicin results in increased expression of PRKCD protein] (PMID 22171160)
- Capsaicin inhibits the reaction [TNF protein results in increased degradation of NFKBIA protein] (PMID 16540674)
- NTRK1 promotes the reaction [NGF protein results in increased susceptibility to Capsaicin] (PMID 17324588)
- NTRK1 protein mutant form affects the reaction [NGF protein results in increased susceptibility to Capsaicin] (PMID 17324588)
- TP53 affects the reaction [Capsaicin results in increased expression of NOS1 protein] (PMID 19846903)
- Capsaicin promotes the reaction [Resveratrol results in increased expression of NOS2 protein] (PMID 19846903)
- Resveratrol promotes the reaction [Capsaicin results in increased expression of NOS2 protein] (PMID 19846903)
- TP53 affects the reaction [Capsaicin promotes the reaction [Resveratrol results in increased expression of NOS2 protein]] (PMID 19846903)
- TP53 affects the reaction [Resveratrol promotes the reaction [Capsaicin results in increased expression of NOS2 protein]] (PMID 19846903)
- Capsaicin promotes the reaction [Resveratrol results in increased expression of NOS3 protein] (PMID 19846903)
- Resveratrol promotes the reaction [Capsaicin results in increased expression of NOS3 protein] (PMID 19846903)
- TP53 affects the reaction [Capsaicin promotes the reaction [Resveratrol results in increased expression of NOS3 protein]] (PMID 19846903)
- TP53 affects the reaction [Capsaicin results in increased expression of NOS3 protein] (PMID 19846903)
- TP53 affects the reaction [Resveratrol promotes the reaction [Capsaicin results in increased expression of NOS3 protein]] (PMID 19846903)
- Capsaicin inhibits the reaction [carfentanil binds to OPRM1 protein] (PMID 12406535)
- 2-(4-morpholinyl)-8-phenyl-4H-1-benzopyran-4-one promotes the reaction [Capsaicin results in increased cleavage of and results in increased activity of PARP1 protein] (PMID 22226932)
- 2-morpholin-4-yl-6-thianthren-1-yl-pyran-4-one promotes the reaction [Capsaicin results in increased cleavage of and results in increased activity of PARP1 protein] (PMID 22226932)
- 3-aminobenzamide inhibits the reaction [Capsaicin results in increased ADP-ribosylation of PARP1 protein modified form] (PMID 22226932)
- 3-aminobenzamide promotes the reaction [Capsaicin results in increased cleavage of and results in increased activity of PARP1 protein] (PMID 22226932)
- 3-aminobenzamide promotes the reaction [Capsaicin results in increased expression of PARP1 protein] (PMID 22226932)
- Caffeine promotes the reaction [Capsaicin results in increased cleavage of and results in increased activity of PARP1 protein] (PMID 22226932)
- Capsaicin promotes the reaction [TNFSF10 results in increased cleavage of PARP1 protein] (PMID 22200406)
- Capsaicin results in increased cleavage of and results in increased activity of PARP1 protein (PMID 22226932)
- pifithrin promotes the reaction [Capsaicin results in increased cleavage of and results in increased activity of PARP1 protein] (PMID 22226932)
- Capsaicin binds to and results in increased localization of PHB2 protein (PMID 19116139)
- SB 203580 inhibits the reaction [Capsaicin results in increased phosphorylation of PLA2G4A protein] (PMID 19959817)
- bisphenol A diglycidyl ether inhibits the reaction [Capsaicin results in increased activity of PPARG protein] (PMID 15383218)
- Capsaicin inhibits the reaction [Colforsin results in increased phosphorylation of PPP1R12A protein] (PMID 21474433)
- acadesine promotes the reaction [Capsaicin results in increased expression of PRKAA1 protein] (PMID 36044967)
- dorsomorphin inhibits the reaction [Capsaicin results in increased expression of PRKAA1 protein] (PMID 36044967)
- [Genistein co-treated with Capsaicin] results in increased activity of PRKAA1 protein (PMID 19723084)
- acadesine promotes the reaction [Capsaicin results in increased expression of PRKAA2 protein] (PMID 36044967)
- dorsomorphin inhibits the reaction [Capsaicin results in increased expression of PRKAA2 protein] (PMID 36044967)
- bisindolylmaleimide inhibits the reaction [Capsaicin results in increased expression of PRKCA protein] (PMID 21474332)
- PRKD1 promotes the reaction [Capsaicin results in increased uptake of Calcium] (PMID 15471852)
- 3-aminobenzamide inhibits the reaction [Capsaicin results in increased phosphorylation of and results in increased activity of PRKDC protein] (PMID 22226932)
- Capsaicin results in increased phosphorylation of and results in increased activity of PRKDC protein (PMID 22226932)
- pifithrin inhibits the reaction [Capsaicin results in increased phosphorylation of PRKDC protein] (PMID 22226932)
- Capsaicin promotes the reaction [Genistein results in decreased expression of PTGS2 protein] (PMID 19723084)
- Capsaicin inhibits the reaction [SLC22A2 protein results in increased uptake of 4-(4-dimethylaminostyryl)-1-methylpyridinium] (PMID 21599003)
- Capsaicin promotes the reaction [SP1 protein binds to TNFSF10 promoter] (PMID 22200406)
- Capsaicin results in decreased phosphorylation of and results in decreased activity of SRC protein (PMID 17505005)
- Bortezomib promotes the reaction [Capsaicin results in decreased phosphorylation of and results in decreased activity of STAT3 protein] (PMID 17505005)
- Capsaicin results in decreased phosphorylation of and results in decreased activity of STAT3 protein (PMID 17505005)
- pervanadate inhibits the reaction [Capsaicin results in decreased phosphorylation of and results in decreased activity of STAT3 protein] (PMID 17505005)
- Thalidomide promotes the reaction [Capsaicin results in decreased phosphorylation of and results in decreased activity of STAT3 protein] (PMID 17505005)
- TACR2 gene polymorphism results in increased susceptibility to Capsaicin (PMID 16893949)
- 2-(2-amino-3-methoxyphenyl)-4H-1-benzopyran-4-one inhibits the reaction [Capsaicin results in increased secretion of TNF protein] (PMID 21474332)
- 2-(4-morpholinyl)-8-phenyl-4H-1-benzopyran-4-one inhibits the reaction [Capsaicin results in increased secretion of TNF protein] (PMID 21474332)
- bisindolylmaleimide inhibits the reaction [Capsaicin results in increased secretion of TNF protein] (PMID 21474332)
- Capsaicin promotes the reaction [Lipopolysaccharides results in increased secretion of TNF protein] (PMID 30244119)
- capsazepine inhibits the reaction [Capsaicin results in increased secretion of TNF protein] (PMID 21474332)
- TNFRSF10B mutant form inhibits the reaction [Capsaicin results in increased susceptibility to TNFSF10 protein] (PMID 19939880)
- Egtazic Acid inhibits the reaction [Capsaicin results in increased expression of TNFSF10 mRNA] (PMID 22200406)
- staurosporine aglycone inhibits the reaction [Capsaicin results in increased expression of TNFSF10 mRNA] (PMID 22200406)
- 2-morpholin-4-yl-6-thianthren-1-yl-pyran-4-one inhibits the reaction [Capsaicin results in increased phosphorylation of and results in increased activity of TP53 protein] (PMID 22226932)
- 2-morpholin-4-yl-6-thianthren-1-yl-pyran-4-one inhibits the reaction [Capsaicin results in increased phosphorylation of and results in increased expression of TP53 protein] (PMID 19502594)
- 3-aminobenzamide inhibits the reaction [Capsaicin results in increased expression of TP53 protein] (PMID 22226932)
- 3-aminobenzamide inhibits the reaction [Capsaicin results in increased phosphorylation of and results in increased activity of TP53 protein] (PMID 22226932)
- Acetylcysteine inhibits the reaction [Capsaicin results in increased phosphorylation of TP53 protein] (PMID 14871840)
- benzyloxycarbonylleucyl-leucyl-leucine aldehyde inhibits the reaction [Capsaicin results in increased degradation of TP53 protein] (PMID 19699254)
- Caffeine inhibits the reaction [Capsaicin results in increased phosphorylation of and results in increased activity of TP53 protein] (PMID 22226932)
- Capsaicin promotes the reaction [Resveratrol results in increased expression of TP53 protein] (PMID 19846903)
- Capsaicin results in increased expression of and results in increased phosphorylation of and results in increased activity of TP53 protein (PMID 17292493)
- Capsaicin results in increased phosphorylation of and results in increased activity of TP53 protein (PMID 22226932)
- Capsaicin results in increased phosphorylation of and results in increased expression of TP53 protein (PMID 19139269, 19502594)
- pifithrin inhibits the reaction [Capsaicin results in increased phosphorylation of and results in increased activity of TP53 protein] (PMID 22226932)
- pyrazolanthrone inhibits the reaction [Capsaicin results in increased expression of and results in increased phosphorylation of and results in increased activity of TP53 protein] (PMID 17292493)
- Resveratrol promotes the reaction [Capsaicin results in increased expression of TP53 protein] (PMID 19846903)
- TP53 affects the susceptibility to Capsaicin (PMID 19846903)
- Tunicamycin promotes the reaction [Capsaicin results in increased degradation of TP53 protein] (PMID 19699254)
- 1-Methyl-3-isobutylxanthine promotes the reaction [Capsaicin results in increased activity of TRPV1] (PMID 12886029)
- 3-(4-t-butylphenyl)-N-(2,3-dihydrobenzo(b)(1,4)dioxin-6-yl)acrylamide inhibits the reaction [Capsaicin results in increased activity of TRPV1 protein] (PMID 15615864)
- 8-((4-chlorophenyl)thio)cyclic-3',5'-AMP promotes the reaction [Capsaicin results in increased activity of TRPV1] (PMID 12886029)
- Cannabidiol inhibits the reaction [Capsaicin binds to TRPV1 protein] (PMID 11606325)
- Cannabidiol inhibits the reaction [[Capsaicin binds to TRPV1 protein] which results in increased uptake of Calcium] (PMID 11606325)
- Capsaicin binds to and results in increased activity of TRPV1 protein (PMID 11278420, 16597917, 18769453)
- [Capsaicin binds to and results in increased activity of TRPV1 protein] which results in increased abundance of Calcium (PMID 16597917)
- [Capsaicin binds to TRPV1 protein] which results in increased uptake of Calcium (PMID 11606325)
- Capsaicin promotes the reaction [TRPV1 protein results in increased abundance of Calcium] (PMID 18230619)
- Capsaicin promotes the reaction [TRPV1 protein results in increased uptake of Calcium] (PMID 17442041)
- [Capsaicin results in increased activity of TRPV1 protein] which results in increased abundance of Calcium (PMID 16793902)
- [Capsaicin results in increased activity of TRPV1 protein] which results in increased import of Calcium (PMID 28790335)
- [Capsaicin results in increased activity of TRPV1 protein] which results in increased uptake of Calcium (PMID 12569099, 31096838)
- [Capsaicin results in increased activity of TRPV1] which results in increased uptake of Calcium (PMID 12886029)
- capsazepine inhibits the reaction [Capsaicin binds to and results in increased activity of TRPV1 protein] (PMID 11278420)
- capsazepine inhibits the reaction [Capsaicin promotes the reaction [TRPV1 protein results in increased abundance of Calcium]] (PMID 18230619)
- capsazepine inhibits the reaction [Capsaicin promotes the reaction [TRPV1 protein results in increased uptake of Calcium]] (PMID 17442041)
- capsazepine inhibits the reaction [Capsaicin results in increased activity of TRPV1 protein] (PMID 31096838)
- capsazepine inhibits the reaction [Phosphatidylinositol 4,5-Diphosphate affects the reaction [Capsaicin results in increased activity of TRPV1 protein]] (PMID 15363968)
- capsazepine promotes the reaction [Capsaicin results in increased activity of TRPV1 protein] (PMID 22566028)
- Colforsin promotes the reaction [Capsaicin results in increased activity of TRPV1] (PMID 12886029)
- Colforsin promotes the reaction [Capsaicin results in increased activity of TRPV1 protein] (PMID 17913835)
- Edetic Acid inhibits the reaction [Capsaicin promotes the reaction [TRPV1 protein results in increased uptake of Calcium]] (PMID 17442041)
- Egtazic Acid inhibits the reaction [Capsaicin binds to and results in increased activity of TRPV1 protein] (PMID 11278420)
- iodoresiniferatoxin inhibits the reaction [Capsaicin promotes the reaction [TRPV1 protein results in increased abundance of Calcium]] (PMID 18230619)
- Phosphatidylinositol 4,5-Diphosphate affects the reaction [Capsaicin results in increased activity of TRPV1 protein] (PMID 15363968)
- Rimonabant inhibits the reaction [Capsaicin binds to and results in increased activity of TRPV1 protein] (PMID 11278420)
- Ruthenium Red inhibits the reaction [Capsaicin promotes the reaction [TRPV1 protein results in increased abundance of Calcium]] (PMID 18230619)
- Tetradecanoylphorbol Acetate inhibits the reaction [Capsaicin results in increased activity of TRPV1 protein] (PMID 17913835)
- TRPV1 promotes the reaction [Capsaicin results in increased uptake of Calcium] (PMID 19602228)
- TRPV1 protein affects the susceptibility to Capsaicin (PMID 17110039)
- TRPV1 protein mutant form results in decreased susceptibility to Capsaicin (PMID 17110039)
- TRPV1 protein polymorphism affects the susceptibility to Capsaicin analog (PMID 19056576)
- TRPV1 protein results in increased susceptibility to Capsaicin (PMID 29658714)
- TRPV1 protein results in increased susceptibility to Capsaicin analog (PMID 21343315)
- TRPV1 results in decreased susceptibility to Capsaicin (PMID 21310942)
- Xenon inhibits the reaction [Capsaicin results in increased activity of TRPV1 protein] (PMID 21056583)
- TRPV6 protein promotes the reaction [Capsaicin results in increased abundance of Calcium] (PMID 17292493)
- TRPV6 protein results in increased susceptibility to Capsaicin (PMID 17292493)
- UCP2 protein polymorphism affects the susceptibility to Capsaicin analog (PMID 19056576)
- UGT1A1 protein results in increased glucuronidation of Capsaicin (PMID 14557274)
- UGT1A10 protein results in increased glucuronidation of Capsaicin (PMID 14557274)
- UGT1A7 protein results in increased glucuronidation of Capsaicin (PMID 14557274)
- UGT1A8 protein results in increased glucuronidation of Capsaicin (PMID 14557274)
- UGT1A9 protein results in increased glucuronidation of Capsaicin (PMID 14557274)

Effects on cell and tissue processes:
- Capsaicin results in decreased aerobic respiration, in Bone and Bones, Cell Line, Tumor (PMID 29991444)
- Capsaicin results in decreased aerobic respiration, in A549 Cells (PMID 29991444)
- ND1 gene mutant form promotes the reaction [Capsaicin results in decreased aerobic respiration], in Bone and Bones, Cell Line, Tumor (PMID 29991444)
- ND1 gene mutant form promotes the reaction [Capsaicin results in decreased aerobic respiration], in A549 Cells (PMID 29991444)
- Capsaicin results in increased apoptotic DNA fragmentation, in Liver, Cell Line, Tumor (PMID 11275362)
- Capsaicin results in increased apoptotic DNA fragmentation, in Colon, Cell Line, Tumor (PMID 19381455)
- Capsaicin results in increased apoptotic DNA fragmentation, in Kidney, Cells (PMID 14550768)
- Capsaicin results in increased apoptotic DNA fragmentation, in B-Lymphocytes, Cell Line (PMID 8891335)
- [Genistein co-treated with Tetradecanoylphorbol Acetate co-treated with Capsaicin] results in increased apoptotic DNA fragmentation, in Breast, Cell Line, Tumor (PMID 19723084)
- TRPV1 affects the reaction [Capsaicin results in increased apoptotic DNA fragmentation], in Kidney, Cells (PMID 14550768)
- 2-morpholin-4-yl-6-thianthren-1-yl-pyran-4-one inhibits the reaction [Capsaicin results in increased apoptotic process], in Urinary Bladder, Cell Line, Tumor (PMID 19502594)
- Acetylcysteine inhibits the reaction [Capsaicin results in increased apoptotic process], in Prostate, Cell Line, Tumor (PMID 17828457)
- Acetylcysteine inhibits the reaction [Capsaicin results in increased apoptotic process], in Pancreas, Cell Line, Tumor (PMID 19002586)
- BCL2 protein inhibits the reaction [Capsaicin results in increased apoptotic process], in T-Lymphocytes, Cell Line, Tumor (PMID 9580328)
- BCL2 protein inhibits the reaction [Capsaicin results in increased apoptotic process], in B-Lymphocytes, Cell Line (PMID 8891335)
- BCL2 protein inhibits the reaction [Capsaicin results in increased apoptotic process], in Myeloid Cells, Cell Line (PMID 8891335)
- bisphenol A diglycidyl ether inhibits the reaction [Capsaicin results in increased apoptotic process], in HT29 Cells (PMID 15383218)
- Bongkrekic Acid inhibits the reaction [Capsaicin results in increased apoptotic process], in Kidney, Cells (PMID 14550768)
